A biochemical reaction

Equation
2 ATP + S-Adenosyl-L-methionine + Anthranilate + L-Phenylalanine <=> Cyclopeptine + 2 AMP + 2 Diphosphate + S-Adenosyl-L-homocysteine

Compounds
  ATP (C00002, C10H16N5O13P3)
  Diphosphate (C00013, H4P2O7)
  S-Adenosyl-L-methionine (C00019, C15H22N6O5S)
  AMP (C00020, C10H14N5O7P)
  S-Adenosyl-L-homocysteine (C00021, C14H20N6O5S)
  L-Phenylalanine (C00079, C9H11NO2)
  Anthranilate (C00108, C7H7NO2)
  Cyclopeptine (C20579, C17H16N2O2)

Substrate-product pairs
  S-Adenosyl-L-methionine / S-Adenosyl-L-homocysteine (RC00003)
  Anthranilate / Cyclopeptine (RC03165)
  L-Phenylalanine / Cyclopeptine (RC03166)

The reaction described above: S-adenosyl-L-methionine:anthranilate:L-phenylalanine ligase (cyclopeptine forming)
KEGG reaction R10495

Enzymes
  cyclopeptine synthase (EC 6.3.2.40)

Cross-references
  RHEA: 35094
